Polypeptide chain elongation in Streptococcus pneumoniae (strain ATCC 700669 / Spain 23F-1)

Class: Protein biosynthesis

Member: Elongation factor P, gene efp (SPN23F04080), UniProt B8ZLJ9
  Location: Cytoplasm
  Function: Involved in peptide bond synthesis. Stimulates efficient translation and peptide-bond synthesis on native or reconstituted 70S ribosomes in vitro. Probably functions indirectly by altering the affinity of the ribosome for aminoacyl-tRNA, thus increasing their reactivity as acceptors for peptidyl transferase.
  Evidence for the pathway: by sequence model
